griseophenone D (cpd35385) in ModelSEED biochemistry

formula C15H14O6, charge 0, mass 290.272; SMILES COc1cc(O)c(C(=O)c2c(C)cc(O)cc2O)c(O)c1; InChIKey MHIAEHHUBPESRR-UHFFFAOYSA-N

MetaCyc CPD-17788

Formed in:
- S-Adenosyl-L-methionine + 2-(2,4-dihydroxy-6-methylbenzoyl)benzene-1,3,5-triol <=> S-Adenosyl-homocysteine + H+ + griseophenone D (rxn43969)
Consumed in:
- S-Adenosyl-L-methionine + griseophenone D <=> S-Adenosyl-homocysteine + H+ + Griseophenone C (rxn44252)